NrtR regulon
Lactobacillus casei ATCC 334, RegPrecise 3

Biological process: NAD biosynthesis
Effector: Adenosine diphosphate ribose
Regulator family: NrtR
Regulator locus tag: LSEI_2768
Regulog: NrtR - Lactobacillaceae
Regulator type: Transcription factor
Size: 2 genes in 1 operons
Method: comparative genomics reconstruction; positions are relative to the first gene's start codon

Regulated operons:
- pncA-pncB. Site: TTTAAGTAAAAAATACTTTTA at -40 (score 6.3). Genes: pncA (LSEI_2767): Nicotinamidase (EC 3.5.1.19); pncB (LSEI_2766): Nicotinate phosphoribosyltransferase (EC 2.4.2.11).
